Caption: Photolesion recognition and repair pathways. (a) The direct repair pathway (light repair) relies on specific photolyases, which either recognize CPD or 6-4PP. The photolyase interne flavin adenine dinucleotide (FAD) cofactor, excited by blue light, catalyzes photoreversion to restore the initial undamaged sequence. (b) The transcription coupled repair (TCR) pathway (dark repair) is specific to transcribed genomic regions and depends on the RNA Pol II–CSB (RNA Polymerase II-Cockayne Syndrome protein B) complex for the recognition step. RNA Pol II stalls and arrests at the damage site. (c) The global genome repair (GGR) pathway (dark repair) primarily recognizes the photolesion by the damage sensor complex UV–DDB (DNA damage binding protein), which is able to scan DNA in compacted chromatin. (d) Once bound to the damage, UV–DDB recruits the Rad4/XPC (Xeroderma Pigmentosum complementation group C) complex for a second recognition step. The stalled RNA Pol II–CSB and The Rad4/XPC complex recruit the TFIIH (Transcription Factor II H) protein complex. (e) XPD (Xeroderma Pigmentosum complementation group D) proceeds to a damage validation step. Upon this final recognition step, the damaged DNA region is excised by a dual incision process, and the gap is filled by de novo DNA synthesis and nick ligation.
Paper: Formation and Recognition of UV-Induced DNA Damage within Genome Complexity. Philippe Johann to Berens, et al. Int J Mol Sci. 2020 Sep;21(18):6689. PMC7555853, F2
Pathway figure: Photolesion recognition and repair pathways
